Organism: Desulfovibrio magneticus RS-1
Source: RegPrecise 3
Regulator type: Transcription factor
Size: 4 genes in 1 operons
Method: comparative genomics reconstruction; positions are relative to the first gene's start codon

Regulated operons:
Operon DMR_42220-DMR_42230-DMR_42240-DMR_42250
  Sites: TTTTGCGCGATCAG at -190 (score 5); TTTTTCACGAAAAA at -124 (score 4.7)
  DMR_42220: universal stress protein family
  DMR_42230: hypothetical membrane protein
  DMR_42240: TSUP family transmembrane protein
  DMR_42250: lipoprotein, putative

Regulon: DVU0151 regulon
Biological process: Metabolite transport
Regulator family: Fis
Regulator locus tag: DMR_42210
Regulog: DVU0151 - Desulfovibrionales
